A compound

[Properties]
Formula: C24H28O7
Exact mass: 428.1835
Mol weight: 428.47

Name of this compound: Pseudorhodomyrtoxin
KEGG compound C08951
Also called: psi-Rhodomyrtoxin

[Cross-references]
CAS: 24563-20-0
PubChem: 11143
ChEBI: 10635
KNApSAcK: C00002408
J-GLOBAL: J167.395E
